Enzyme: saccharopine dehydrogenase (NAD+, L-lysine-forming)
EC 1.5.1.7
Class: Oxidoreductases > Acting on the CH-NH group of donors > With NAD+ or NADP+ as acceptor
Systematic name: N6-(L-1,3-dicarboxypropyl)-L-lysine:NAD+ oxidoreductase (L-lysine-forming)
Also called: lysine-2-oxoglutarate reductase; dehydrogenase, saccharopine (nicotinamide adenine dinucleotide, lysine forming); epsilon-N-(L-glutaryl-2)-L-lysine:NAD oxidoreductase (L-lysine forming); N6-(glutar-2-yl)-L-lysine:NAD oxidoreductase (L-lysine-forming); 6-N-(L-1,3-dicarboxypropyl)-L-lysine:NAD+ oxidoreductase (L-lysine-forming)

[Reaction]
* N6-(L-1,3-dicarboxypropyl)-L-lysine + NAD+ + H2O = L-lysine + 2-oxoglutarate + NADH + H+

[Reactions in KEGG]
* N6-(L-1,3-Dicarboxypropyl)-L-lysine + NAD+ + H2O <=> L-Lysine + 2-Oxoglutarate + NADH + H+ (R00715)

[Substrates]
* N6-(L-1,3-dicarboxypropyl)-L-lysine; NAD+; H2O

[Products]
* L-lysine; 2-oxoglutarate; NADH; H+

[Pathways]
* Lysine biosynthesis (map00300)
* Lysine degradation (map00310)
* Metabolic pathways (map01100)
* Biosynthesis of secondary metabolites (map01110)

[Orthologs]
* saccharopine dehydrogenase (NAD+, L-lysine forming) (LYS1, K00290): budding yeast LYS1

[History]
* EC 1.5.1.7 created 1972

[References]
* Fujioka M and Nakatani Y. Saccharopine dehydrogenase. Interaction with substrate analogues. Eur J Biochem 25:301-7 (1972) PMID:4339117
* Saunders PP and Broquist HP. Saccharopine, an intermediate of the aminoadipic acid pathway of lysine biosynthesis. IV. Saccharopine dehydrogenase. J Biol Chem 241:3435-40 (1966) PMID:4287986
